Automatic matches of the figure's words to Homo sapiens gene names (unchecked): WNT5A, APC, GSK3B, CTNNB1

Caption: A proposed schematic representation of Wnt5a/β-catenin signaling in keloid pathogenesis. In KF, binding of the Wnt5a to FZD receptors and LRP5/6 activates Dvl which in turn inhibits β-catenin destruction complex (APC, GSK3-β, Axin) by increased phosphorylation of GSK3-β at Ser 9 position (GSK3-β inactivation) leading to the accumulation of β-catenin in the cytoplasm and translocation into the nucleus to regulate target gene transcription in cooperation with TCF and LEF family transcription factors.
Paper: Identification and Characterization of Wnt Signaling Pathway in Keloid Pathogenesis. Shinichi Igota, et al. Int J Med Sci. 2013;10(4):344-354. PMC3590592, F6
Pathway figure: Proposed schematic representation of Wnt5a/Beta-catenin signaling in keloid pathogenesis
